Octachlorocamphene
KEGG compound C15648

Properties:
Formula: C10H8Cl8
Exact mass: 407.8134
Mol weight: 411.7945

Cross-references:
CAS: 1319-80-8
PubChem: 17396638
ChEBI: 80002
NIKKAJI: J39.020H
